RNA5SP303 (Homo sapiens): relations recorded in Comparative Toxicogenomics Database

RNA5SP303 is affected by Glyphosate [PMID 28711546].